BioModels MODEL1303260001: Smallbone2013 - Glycolysis in S.cerevisiae - Iteration 01

Organism: Saccharomyces cerevisiae

Smallbone2013 - Glycolysis in S.cerevisiae - Iteration 01
This model is described in the article:
A model of yeast glycolysis based on a consistent kinetic characterization of all its enzymes
Kieran Smallbone, Hanan L. Messiha, Kathleen M. Carroll, Catherine L. Winder, Naglis Malys, Warwick B. Dunn, Ettore Murabito, Neil Swainston, Joseph O. Dada, Farid Khan, Pınar Pir, Evangelos Simeonidis, Irena Spasić, Jill Wishart, Dieter Weichart, Neil W. Hayes, Daniel Jameson, David S. Broomhead, Stephen G. Oliver, Simon J. Gaskell, John E.G. McCarthy, Norman W. Paton, Hans V. Westerhoff, Douglas B. Kell, Pedro Mendes
FEBS Letters (in press)
Abstract:
We present an experimental and computational pipeline for the generation of kinetic models of metabolism, and demonstrate its application to glycolysis in Saccharomyces cerevisiae. Starting from an approximate mathematical model, we employ a “cycle of knowledge” strategy, identifying the steps with most control over flux. Kinetic parameters of the individual isoenzymes within these steps are measured experimentally under a standardised set of conditions. Experimental strategies are applied to establish a set of in vivo concentrations for isoenzymes and metabolites. The data are integrated into a mathematical model that is used to predict a new set of metabolite concentrations and reevaluate the control properties of the system. This bottom-up modelling study reveals that control over the metabolic network most directly involved in yeast glycolysis is more widely distributed than previously thought.

Compartments: cell (size 1) GO:0005829; extracellular (size 1) GO:0005576

Species
- ADP: in cell; initial 1.29; CHEBI:16761; KEGG C00008
- ATP: in cell; initial 4.29; CHEBI:15422; KEGG C00002
- acetaldehyde: symbol AcAld; in cell; initial 0.178141; CHEBI:15343; KEGG C00084
- 1,3-bisphosphoglycerate: symbol BPG; in cell; initial 0.000736873; CHEBI:16001; KEGG C00236
- dihydroxyacetone phosphate: symbol DHAP; in cell; initial 0.290344; CHEBI:16108; KEGG C00111
- fructose 1,6-bisphosphate: symbol F16bP; in cell; initial 1.1458; CHEBI:28013; KEGG C05378
- fructose 6-phosphate: symbol F6P; in cell; initial 0.0588603; CHEBI:16084; KEGG C05345
- glucose 6-phosphate: symbol G6P; in cell; initial 0.193121; CHEBI:17665; KEGG C00668
- glyceraldehyde 3-phosphate: symbol GAP; in cell; initial 0.0789728; CHEBI:29052; KEGG C00118
- glucose [cell]: symbol GLC; initial 1.57; CHEBI:4167; KEGG C00031
- NAD: in cell; initial 1.50329; CHEBI:15846; KEGG C00003
- 2-phosphoglycerate: symbol P2G; in cell; initial 0.0169345; CHEBI:17835; KEGG C00631
- 3-phosphoglycerate: symbol P3G; in cell; initial 0.117456; CHEBI:17794; KEGG C00197
- phosphoenolpyruvate: symbol PEP; in cell; initial 0.152501; CHEBI:18021; KEGG C00074
- pyruvate: symbol PYR; in cell; initial 0.527118; CHEBI:15361; KEGG C00022
- AMP: in cell; initial 0.44; fixed; CHEBI:16027; KEGG C00020
- NADH: in cell; initial 0.0867097; fixed; CHEBI:16908; KEGG C00004
- ethanol: symbol EtOH; in cell; initial 55.4726; fixed; CHEBI:16236; KEGG C00469
- fructose 2,6-bisphosphate: symbol F26bP; in cell; initial 0.003; fixed; CHEBI:28602; KEGG C00665
- glucose [extracellular]: symbol GLCx; initial 74; fixed; CHEBI:4167; KEGG C00031
- glycerol: symbol GLY; in cell; initial 0.15; fixed; CHEBI:17754; KEGG C00116
- succinate: symbol SUC; in cell; initial 0; fixed; CHEBI:30031; KEGG C00042
- trehalose: symbol TRH; in cell; initial 0.00384697; fixed; CHEBI:16551; KEGG C01083
- glycogen: in cell; initial 0; fixed; CHEBI:28087; KEGG C00182
- ADH1: in cell; initial 0.0409771; fixed
- ADH5: in cell; initial 0.0010625; fixed
- CDC19: in cell; initial 0.512098; fixed
- ENO1: in cell; initial 0.171593; fixed
- ENO2: in cell; initial 0.493612; fixed
- FBA1: in cell; initial 0.0367018; fixed
- GLK1: in cell; initial 0.0112717; fixed
- GPM1: in cell; initial 0.1825; fixed
- HXK1: in cell; initial 0.00419519; fixed
- HXK2: in cell; initial 0.0153328; fixed
- PDC1: in cell; initial 0.266953; fixed
- PDC5: in cell; initial 0.00308869; fixed
- PDC6: in cell; initial 0.00163522; fixed
- PFK1: in cell; initial 0.0116963; fixed
- PFK2: in cell; initial 0.00975916; fixed
- PGI1: in cell; initial 0.0345727; fixed
- PGK1: in cell; initial 0.0644142; fixed
- PYK2: in cell; initial 0.00151748; fixed
- TDH1: in cell; initial 0.0877162; fixed
- TDH2: in cell; initial 0; fixed
- TDH3: in cell; initial 1.0511; fixed
- TPI1: in cell; initial 0.0735895; fixed

Reactions
1. alcohol dehydrogenase (biochemical reaction): acetaldehyde + NADH <=> ethanol + NAD
   modifiers: ADH1, ADH5, acetaldehyde, NADH, ethanol, NAD
   rate = cell * rmm_bb(AcAld, NADH, EtOH, NAD, Vmax, Kacald, Kiacald, Knadh, Kinadh, Ketoh, Kietoh, Knad, Kinad, Keq)
   with Vmax = 111.335 mM per second, Ketoh = 17 mM, Kinad = 0.92 mM, Keq = 14492.8, Knad = 0.17 mM, Knadh = 0.11 mM, Kinadh = 0.031 mM, Kacald = 1.11 mM, Kiacald = 1.1 mM, Kietoh = 90 mM
   KEGG R00754, EC 1.1.1.1, GO:0004022
2. adenylate kinase (biochemical reaction): 2 ADP <=> ATP + AMP
   modifiers: ADP, AMP, ATP
   rate = cell * rma(ADP * ADP, AMP * ATP, k, Keq)
   with k = 0.75 per mM per second, Keq = 0.45
   EC 2.7.4.3, GO:0004017, KEGG R00127
3. ATPase (biochemical reaction): ATP => ADP
   modifier: ATP
   rate = cell * ima(ATP, k)
   with k = 0.658333 per second
   GO:0016887
4. enolase (biochemical reaction): 2-phosphoglycerate <=> phosphoenolpyruvate
   modifiers: ENO1, ENO2, 2-phosphoglycerate, phosphoenolpyruvate
   rate = cell * rmm1(P2G, PEP, Vmax, Kp2g, Kpep, Keq)
   with Vmax = 3.36 mM per second, Kp2g = 0.04 mM, Keq = 6.7, Kpep = 0.5 mM
   KEGG R00658, EC 4.2.1.11, GO:0004634
5. fructosebisphosphate aldolase (biochemical reaction): fructose 1,6-bisphosphate <=> dihydroxyacetone phosphate + glyceraldehyde 3-phosphate
   modifiers: FBA1, fructose 1,6-bisphosphate, dihydroxyacetone phosphate, glyceraldehyde 3-phosphate
   rate = cell * rmm_ub(F16bP, DHAP, GAP, Vmax, Kf16bp, Kdhap, Kgap, Kigap, Keq)
   with Vmax = 1.57817 mM per second, Kf16bp = 0.3 mM, Keq = 0.069 mM, Kdhap = 2 mM, Kgap = 2.4 mM, Kigap = 10 mM
   KEGG R01068, EC 4.1.2.13, GO:0004332
6. phosphoglyceromutase (biochemical reaction): 3-phosphoglycerate <=> 2-phosphoglycerate
   modifiers: GPM1, 3-phosphoglycerate, 2-phosphoglycerate
   rate = cell * rmm1(P3G, P2G, Vmax, Kp3g, Kp2g, Keq)
   with Vmax = 43.0833 mM per second, Kp3g = 1.2 mM, Keq = 0.19, Kp2g = 0.08 mM
   EC 5.4.2.1, GO:0004619, KEGG R01518
7. hexokinase (biochemical reaction): glucose [cell] + ATP <=> glucose 6-phosphate + ADP
   modifiers: GLK1, HXK1, HXK2, glucose [cell], ATP, glucose 6-phosphate, ADP
   rate = cell * rmm2(GLC, ATP, G6P, ADP, Vmax, Kglc, Katp, Kg6p, Kadp, Keq)
   with Vmax = 3.945 mM per second, Kglc = 0.08 mM, Katp = 0.15 mM, Keq = 2000, Kg6p = 30 mM, Kadp = 0.23 mM
   KEGG R02848, EC 2.7.1.1, GO:0004396
8. pyruvate decarboxylase (biochemical reaction): pyruvate => acetaldehyde
   modifiers: PDC1, PDC5, PDC6, pyruvate
   rate = cell * hill(PYR, Vmax, Kpyr, nH)
   with Vmax = 14.2967 mM per second, Kpyr = 4.33 mM, nH = 1.9
   KEGG R00636, EC 4.1.1.1, GO:0004737
9. phosphofructokinase (biochemical reaction): ATP + fructose 6-phosphate => ADP + fructose 1,6-bisphosphate
   modifiers: AMP (raises the rate), fructose 2,6-bisphosphate (raises the rate), PFK1, PFK2, fructose 6-phosphate, ATP, fructose 1,6-bisphosphate, ADP
   rate = cell * pfk_keq(F6P, ATP, F16bP, ADP, AMP, F26bP, Vmax, gR, Kf6p, Katp, L0, Ciatp, Kiatp, Camp, Kamp, Cf26, Kf26, Cf16, Kf16, Catp, Kadp, Keq)
   with Vmax = 1.83333 mM per second, gR = 5.12, Kf6p = 0.1 mM, Katp = 0.71 mM, L0 = 0.66, Ciatp = 100, Kiatp = 0.65 mM, Camp = 0.0845, Kamp = 0.0995 mM, Cf26 = 0.0174, Kf26 = 0.000682 mM, Cf16 = 0.397, Kf16 = 0.111 mM, Catp = 3, Kadp = 1 mM, Keq = 800
   EC 2.7.1.11, GO:0003872, KEGG R00756
10. phosphoglucose isomerase (biochemical reaction): glucose 6-phosphate <=> fructose 6-phosphate
   modifiers: PGI1, glucose 6-phosphate, fructose 6-phosphate
   rate = cell * rmm1(G6P, F6P, Vmax, Kg6p, Kf6p, Keq)
   with Vmax = 17.6 mM per second, Kg6p = 1.4 mM, Keq = 0.29, Kf6p = 0.3 mM
   KEGG R00771, EC 5.3.1.9, GO:0004347
11. 3-phosphoglycerate kinase (biochemical reaction): ADP + 1,3-bisphosphoglycerate <=> ATP + 3-phosphoglycerate
   modifiers: PGK1, 1,3-bisphosphoglycerate, ADP, 3-phosphoglycerate, ATP
   rate = cell * rmm2(BPG, ADP, P3G, ATP, Vmax, Kbpg, Kadp, Kp3g, Katp, Keq)
   with Vmax = 259.22 mM per second, Keq = 3200, Kp3g = 0.53 mM, Katp = 0.3 mM, Kbpg = 0.003 mM, Kadp = 0.2 mM
   KEGG R01512, EC 2.7.2.3, GO:0004618
12. pyruvate kinase (biochemical reaction): ADP + phosphoenolpyruvate <=> ATP + pyruvate
   modifiers: CDC19, PYK2, phosphoenolpyruvate, ADP, pyruvate, ATP
   rate = cell * rmm2(PEP, ADP, PYR, ATP, Vmax, Kpep, Kadp, Kpyr, Katp, Keq)
   with Vmax = 16.6667 mM per second, Kpep = 0.14 mM, Kadp = 0.53 mM, Keq = 6500, Kpyr = 21 mM, Katp = 1.5 mM
   KEGG R00200, EC 2.7.1.40, GO:0004743
13. glyceraldehyde phosphate dehydrogenase (biochemical reaction): glyceraldehyde 3-phosphate + NAD <=> 1,3-bisphosphoglycerate + NADH
   modifiers: TDH1, TDH2, TDH3, glyceraldehyde 3-phosphate, NAD, 1,3-bisphosphoglycerate, NADH
   rate = cell * rmm2(GAP, NAD, BPG, NADH, Vmax, Kgap, Knad, Kbpg, Knadh, Keq)
   with Vmax = 19.2 mM per second, Kgap = 0.21 mM, Knad = 0.09 mM, Kbpg = 0.0098 mM, Knadh = 0.06 mM, Keq = 0.00533413
   KEGG R01061, EC 1.2.1.12, GO:0004365
14. triosephosphate isomerase (biochemical reaction): dihydroxyacetone phosphate <=> glyceraldehyde 3-phosphate
   modifiers: TPI1, dihydroxyacetone phosphate, glyceraldehyde 3-phosphate
   rate = cell * rma(DHAP, GAP, k, Keq)
   with k = 7500 per second, Keq = 0.045
   KEGG R01015, EC 5.3.1.1, GO:0004807
15. glycerol branch (biochemical reaction): dihydroxyacetone phosphate + NADH => NAD + glycerol
   modifiers: dihydroxyacetone phosphate, NADH, glycerol, NAD
   rate = cell * rmm2(DHAP, NADH, GLY, NAD, Vmax, Kdhap, Knadh, Kgly, Knad, Keq)
   with Vmax = 0.785167 mM per second, Kdhap = 0.4 mM, Knadh = 0.023 mM, Keq = 4300, Kgly = 1 mM, Knad = 0.93 mM
   KEGG R00842, KEGG R07298, EC 3.1.3.21, EC 1.1.1.8, GO:0006114
16. glycogen branch (biochemical reaction): ATP + glucose 6-phosphate => ADP + glycogen
   modifiers: ATP, glucose 6-phosphate
   rate = cell * ima(ATP * G6P, k)
   with k = 0.0148042 per mM per second
   GO:0005978
17. succinate branch (biochemical reaction): 3 NAD + 2 acetaldehyde => 3 NADH + succinate
   modifiers: acetaldehyde, NAD
   rate = cell * ima(AcAld * NAD, k)
   with k = 0.237257 per mM per second
   GO:0006105
18. trehalose branch (biochemical reaction): ATP + 2 glucose 6-phosphate => ADP + trehalose
   modifiers: ATP, glucose 6-phosphate
   rate = cell * ima(ATP * G6P, k)
   with k = 0.0059217 per mM per second
   GO:0005992
19. glucose transport (transport): glucose [extracellular] <=> glucose [cell]
   modifiers: glucose [extracellular], glucose [cell]
   rate = cell * fd(GLCx, GLC, Vmax, Kglc, Ki)
   with Vmax = 3.35 mM per second, Kglc = 0.9 mM, Ki = 0.91
   GO:0015758

Rules and equations
- AMP = max(sum_AXP - ATP - ADP, 0)
- NADH = max(sum_NAD - NAD, 0)
- energy_charge = (ATP + ADP / 2) / sum_AXP
- fit_conc = sqrt(((1 - DHAP * volume * NA / 3496987)^2 + (1 - F16bP * volume * NA / 13800392)^2 + (1 - F6P * volume * NA / 708930)^2 + (1 - G6P * volume * NA / 2326001)^2 + (1 - GAP * volume * NA / 951170)^2 + (1 - GLC * volume * NA / 18909525)^2 + (1 - PEP * volume * NA / 1836769)^2 + (1 - PYR * volume * NA / 6348755)^2 + (1 - sum_PXG * volume * NA / 1618640)^2) / 9)
- sum_PXG = P2G + P3G

Functions
- fd(S, P, V, K, Ki) = V * (S - P) / K / (1 + S / K + P / K + Ki * S / K * P / K)
- rmm2(S1, S2, P1, P2, V, KS1, KS2, KP1, KP2, Keq) = V * (S1 * S2 / (KS1 * KS2) - P1 * P2 / (KS1 * KS2 * Keq)) / ((1 + S1 / KS1 + P1 / KP1) * (1 + S2 / KS2 + P2 / KP2))
- rmm1(S, P, V, KS, KP, Keq) = V * (S / KS - P / (KS * Keq)) / (1 + S / KS + P / KP)
- rmm_ub(S, P1, P2, V, KS, KP1, KP2, KiP2, Keq) = V * (S / KS - P1 * P2 / (KS * Keq)) / (1 + S / KS + P1 / KP1 + P2 / KP2 + S * P2 / (KS * KiP2) + P1 * P2 / (KP1 * KP2))
- rma(S, P, k, Keq) = k * (S - P / Keq)
- hill(S, Vmax, KS, nH) = Vmax * (S / KS)^nH / (1 + (S / KS)^nH)
- rmm_bb(S1, S2, P1, P2, V, KS1, KiS1, KS2, KiS2, KP1, KiP1, KP2, KiP2, Keq) = V * (S1 * S2 / (KS1 * KiS2) - P1 * P2 / (KS1 * KiS2 * Keq)) / (1 + S2 / KiS2 + S1 * KS2 / (KiS2 * KS1) + P1 * KP2 / (KiP2 * KP1) + P2 / KiP2 + S1 * S2 / (KiS2 * KS1) + S2 * P1 * KP2 / (KiS2 * KiP2 * KP1) + S1 * P2 * KS2 / (KiS2 * KiP2 * KS1) + P1 * P2 / (KP1 * KiP2) + S1 * S2 * P1 / (KiS2 * KiP1 * KS1) + S1 * P1 * P2 / (KiS1 * KiP2 * KP1))
- ima(S, k) = k * S
- pfk_keq(F6P, ATP, F16bP, ADP, AMP, F26bP, Vmax, gR, Kf6p, Katp, L0, Ciatp, Kiatp, Camp, Kamp, Cf26, Kf26, Cf16, Kf16, Catp, Kadp, Keq) = Vmax * gR * F6P / Kf6p * ATP / Katp * (1 - F16bP * ADP / (F6P * ATP) / Keq) * (1 + F6P / Kf6p + ATP / Katp + gR * F6P / Kf6p * ATP / Katp + F16bP / Kf16 + ADP / Kadp + gR * F16bP / Kf16 * ADP / Kadp) / ((1 + F6P / Kf6p + ATP / Katp + gR * F6P / Kf6p * ATP / Katp + F16bP / Kf16 + ADP / Kadp + gR * F16bP / Kf16 * ADP / Kadp)^2 + L0 * ((1 + Ciatp * ATP / Kiatp) / (1 + ATP / Kiatp))^2 * ((1 + Camp * AMP / Kamp) / (1 + AMP / Kamp))^2 * ((1 + Cf26 * F26bP / Kf26 + Cf16 * F16bP / Kf16) / (1 + F26bP / Kf26 + F16bP / Kf16))^2 * (1 + Catp * ATP / Katp)^2)
- max(a, b) = (a + b + abs(a - b)) / 2

Parameters
NA (Avogadro constant) = 6.02214e+20 per mmol; sum_AXP = 6.02 mM; sum_NAD = 1.59 mM; volume = 2e-14 litre

Initial assignments
- ADH1 = 493540 / volume / NA
- ADH5 = 12797 / volume / NA
- CDC19 = 6167846 / volume / NA
- DHAP = 3496987 / volume / NA
- EtOH = 668127260 / volume / NA
- ENO1 = 2066714 / volume / NA
- ENO2 = 5945196 / volume / NA
- F16bP = 13800392 / volume / NA
- F6P = 708930 / volume / NA
- FBA1 = 442047 / volume / NA
- G6P = 2326001 / volume / NA
- GAP = 951170 / volume / NA
- GLC = 18909525 / volume / NA
- GPM1 = 2198082 / volume / NA
- GLK1 = 135760 / volume / NA
- HXK1 = 50528 / volume / NA
- HXK2 = 184673 / volume / NA
- PEP = 1836769 / volume / NA
- PYR = 6348755 / volume / NA
- PDC1 = 3215253 / volume / NA
- PDC5 = 37201 / volume / NA
- PDC6 = 19695 / volume / NA
- PFK1 = 140873 / volume / NA
- PFK2 = 117542 / volume / NA
- PGI1 = 416403 / volume / NA
- PGK1 = 775823 / volume / NA
- PYK2 = 18277 / volume / NA
- TRH = 46334 / volume / NA
- TDH1 = 1056478 / volume / NA
- TDH3 = 12659757 / volume / NA
- TPI1 = 886332 / volume / NA